Pathway figure: Mechanisms on CYP2J2/EETs mediated macrophage polarization in response to LPS-induced inflammation and cardiac dysfunction
Paper: Epoxyeicosatrienoic Acids Regulate Macrophage Polarization and Prevent LPS-Induced Cardiac Dysfunction. Meiyan Dai, et al. J Cell Physiol. ;230(9):2108-2119. PMC4467528, F7
Possible Homo sapiens genes, matched automatically to the figure's text: IRF6, CYP2J2, NFKBIA, NFKB1, PPARA, HMOX1, IL18, TNF, IL6, CCL2

Caption: Schematic of mechanisms on CYP2J2/EETs mediated macrophage polarization in response to LPS-induced inflammation and cardiac dysfunction. A stop (┴) indicates inhibitory or blocking effects, and an arrow (↓) indicates increased or enhanced effects. LPS-treatment induced M1 macrophage polarization via NF-κB activation. Phosphorylation of IκB resulted in its dissociation from the transcription factor NF-κB, allowing NF-κB to translocate to the nucleus and participate in transcription of genes involved in inflammation. Ultimately, LPS-treatment induced cardiac dysfunction and animal death. CYP2J2 overexpression or CYP2J2 derived EETs regulates M2 macrophage polarization via up-regulation on PPARα/γ and HO-1, down-regulation on NF-κB signaling pathway, which maintains immunity homeostasis and improves cardiac dysfunction and survival in sepsis mice.
